2,2'-(hydroxynitrosohydrazono)bis-ethanamine
Rattus norvegicus, Comparative Toxicogenomics Database, MeSH C094210

2,2'-(hydroxynitrosohydrazono)bis-ethanamine results in increased expression of protein:
- Angpt1, Ocln, Tek (PMID 16735674)
- Hnrnpd (PMID 16683234)
- SYN (PMID 22265330)

2,2'-(hydroxynitrosohydrazono)bis-ethanamine results in increased expression of mRNA:
- Angpt1, Tek (PMID 16735674)
- Bmp4 (PMID 15991191)

2,2'-(hydroxynitrosohydrazono)bis-ethanamine results in decreased activity of protein:
- Cyp1a1, Cyp1a2 (PMID 15542068)

Interactions in context:
- CDH2 protein affects the susceptibility to 2,2'-(hydroxynitrosohydrazono)bis-ethanamine (PMID 16580782)
- 2,2'-(hydroxynitrosohydrazono)bis-ethanamine promotes the reaction [HNRNPD protein binds to MMP9 3' UTR] (PMID 16683234)
- HNRNPD mutant form inhibits the reaction [2,2'-(hydroxynitrosohydrazono)bis-ethanamine inhibits the reaction [Lipopolysaccharides results in increased expression of and results in increased activity of MMP9 protein]] (PMID 16683234)
- 2,2'-(hydroxynitrosohydrazono)bis-ethanamine inhibits the reaction [IL1B protein results in increased activity of MMP9 protein] (PMID 16378139)
- 2,2'-(hydroxynitrosohydrazono)bis-ethanamine inhibits the reaction [IL1B protein results in increased expression of MMP9 mRNA] (PMID 16378139)
- 2,2'-(hydroxynitrosohydrazono)bis-ethanamine inhibits the reaction [Lipopolysaccharides results in increased expression of and results in increased activity of MMP9 protein] (PMID 16683234)
- 2,2'-(hydroxynitrosohydrazono)bis-ethanamine inhibits the reaction [Lipopolysaccharides results in increased expression of MMP9 mRNA] (PMID 16683234)
- 2,2'-(hydroxynitrosohydrazono)bis-ethanamine results in increased nitrosation of and results in increased activity of RASD1 protein (PMID 16908409)
- 1H-(1,2,4)oxadiazolo(4,3-a)quinoxalin-1-one inhibits the reaction [[2,2'-(hydroxynitrosohydrazono)bis-ethanamine results in increased abundance of Nitric Oxide] which results in increased expression of and results in increased activity of SOD2 protein] (PMID 14996425)
- 1H-(1,2,4)oxadiazolo(4,3-a)quinoxalin-1-one inhibits the reaction [[2,2'-(hydroxynitrosohydrazono)bis-ethanamine results in increased abundance of Nitric Oxide] which results in increased expression of SOD2 mRNA] (PMID 14996425)
- 2,2'-(hydroxynitrosohydrazono)bis-ethanamine inhibits the reaction [Doxorubicin results in increased expression of SOD2 protein] (PMID 19286953)
- [2,2'-(hydroxynitrosohydrazono)bis-ethanamine results in increased abundance of Nitric Oxide] which results in increased expression of and results in increased activity of SOD2 protein (PMID 14996425)
- [2,2'-(hydroxynitrosohydrazono)bis-ethanamine results in increased abundance of Nitric Oxide] which results in increased expression of SOD2 mRNA (PMID 14996425)
- Dactinomycin inhibits the reaction [[2,2'-(hydroxynitrosohydrazono)bis-ethanamine results in increased abundance of Nitric Oxide] which results in increased expression of SOD2 mRNA] (PMID 14996425)
- 2,2'-(hydroxynitrosohydrazono)bis-ethanamine inhibits the reaction [lead acetate results in decreased expression of and affects the localization of SYN protein] (PMID 22265330)
- 2,2'-(hydroxynitrosohydrazono)bis-ethanamine inhibits the reaction [lead acetate affects the localization of VAMP2 protein] (PMID 22265330)

Effects on cell and tissue processes:
- [2,2'-(hydroxynitrosohydrazono)bis-ethanamine results in increased abundance of Nitric Oxide] which results in increased apoptotic DNA fragmentation, in Liver, Cell Line, Tumor (PMID 9828209)
- [2,2'-(hydroxynitrosohydrazono)bis-ethanamine results in increased abundance of Nitric Oxide] which results in decreased apoptotic process, in Motor Neurons, Cells, Cultured (PMID 9570801)
- [2,2'-(hydroxynitrosohydrazono)bis-ethanamine results in increased abundance of Nitric Oxide] which results in increased apoptotic process, in Liver, Cell Line, Tumor (PMID 9828209)
- 2,2'-(hydroxynitrosohydrazono)bis-ethanamine results in increased cGMP biosynthetic process, in Cerebral Cortex, Neurons, Cells, Cultured (PMID 19684253)
- 2-(3,4-dimethoxybenzyl)-7-(1-(1-hydroxyethyl)-4-phenylbutyl)-5-methylimidazo(5,1-f)(1,2,4)triazin-4 (3H)-one promotes the reaction [2,2'-(hydroxynitrosohydrazono)bis-ethanamine results in increased cGMP biosynthetic process], in Cerebral Cortex, Neurons, Cells, Cultured (PMID 19684253)
- 2,2'-(hydroxynitrosohydrazono)bis-ethanamine results in increased nitric oxide biosynthetic process, in Hippocampus, Neurons, Cells, Cultured (PMID 22265330)
- 2,2'-(hydroxynitrosohydrazono)bis-ethanamine results in increased nuclear fragmentation involved in apoptotic nuclear change, in Heart, Fibroblasts, Cells, Cultured, Cell Nucleus (PMID 12384474)
- manganese(III)-tetrakis(4-benzoic acid)porphyrin inhibits the reaction [2,2'-(hydroxynitrosohydrazono)bis-ethanamine results in increased nuclear fragmentation involved in apoptotic nuclear change], in Heart, Fibroblasts, Cells, Cultured, Cell Nucleus (PMID 12384474)
- 2,2'-(hydroxynitrosohydrazono)bis-ethanamine results in increased positive regulation of apoptotic process, in Heart, Fibroblasts, Cells, Cultured (PMID 12384474)
- manganese(III)-tetrakis(4-benzoic acid)porphyrin inhibits the reaction [2,2'-(hydroxynitrosohydrazono)bis-ethanamine results in increased positive regulation of apoptotic process], in Heart, Fibroblasts, Cells, Cultured (PMID 12384474)
